A KEGG ortholog group

Functional classification
* KEGG Orthology (KO) > Not Included in Pathway or Brite > Unclassified: genetic information processing > Viral proteins

This ortholog is Tequatrovirus homing endonuclease.
KEGG ortholog K27717
